Relations of Homo sapiens CICP3 in Comparative Toxicogenomics Database, through Pathway Commons

CICP3 is affected by butanal [PMID 26079696].